Kinetic measurements of one enzymatic reaction
Homo sapiens: peroxidase (EC 1.11.1.7).
  - forward direction; rate law Michaelis-Menten; recombinant; pH 5.4; Km(H2O2) 0.0015 M, kcat 20.58 s^-1, concentration(3,3',5,5'-Tetramethylbenzidine) 0.0002 M, concentration(H2O2) 4e-06 to 0.004096 M

Reaction: H2O2 + 2 3,3',5,5'-Tetramethylbenzidine <-> 2 H2O + 2 4-(4-Imino-3,5-dimethylcyclohexa-2,5-dien-1-ylidene)-2,6-dimethylcyclohexa-2,5-dien-1-imine (SABIO-RK)